# CTSL (cathepsin L)

Organism: Homo sapiens
Source: CollecTRI2
Regulator class: candidate transcription cofactor
Content: signed links from curated resources and from text mining of abstracts (ExTRI2); counts in brackets are statements of an increase or a decrease

Activated targets (40):
- PLAU (plasminogen activator, urokinase): ExTRI2 (2 up, 0 down); PMID 1551416, 9038212
- NPY (neuropeptide Y): ExTRI2 (9 up, 0 down); PMID 18410501, 21805239, 21047684, 29998195, 33759292
- HPSE (heparanase): ExTRI2 (6 up, 0 down); PMID 28490587, 30232188, 27575559, 27416066, 18661344, 28837800, 28103268
- BCL2 (BCL2 apoptosis regulator): ExTRI2 (2 up, 1 down); PMID 12536203, 26095040, 23968587
- CCL2 (C-C motif chemokine ligand 2): ExTRI2; PMID 21868704
- REG1A (regenerating family member 1 alpha): ExTRI2; PMID 30824970
- CDKN1B (cyclin dependent kinase inhibitor 1B): ExTRI2; PMID 18829740
- GTPBP1 (GTP binding protein 1): ExTRI2; PMID 16571833
- IL1B (interleukin 1 beta): ExTRI2; PMID 20442201, 23280493
- VTN (vitronectin): ExTRI2 (2 up, 0 down); PMID 37649125, 31068417
- SNAI1 (snail family transcriptional repressor 1): ExTRI2 (3 up, 0 down); PMID 29331585, 25632968, 30964885, 27956696
- ATM (ATM serine/threonine kinase): ExTRI2; PMID 25661319
- POMC (proopiomelanocortin): ExTRI2 (5 up, 1 down); PMID 18849346, 21047684
- RANBP3 (RAN binding protein 3): ExTRI2; PMID 31446224
- PDYN (prodynorphin): ExTRI2; PMID 19837164
- CTSC (cathepsin C): ExTRI2 (2 up, 0 down); PMID 11327826, 20877570, 16895486
- COL18A1 (collagen type XVIII alpha 1 chain): ExTRI2; PMID 10716919
- CD46 (CD46 molecule): ExTRI2; PMID 30405635
- FLT1 (fms related receptor tyrosine kinase 1): ExTRI2; PMID 21262445
- RNF130 (ring finger protein 130): ExTRI2; PMID 31618932, 33593971
- ABCB1 (ATP binding cassette subfamily B member 1): ExTRI2; PMID 36133820
- PCNA (proliferating cell nuclear antigen): ExTRI2; PMID 27055649
- VCAM1 (vascular cell adhesion molecule 1): ExTRI2; PMID 33535331
- CTSF (cathepsin F): ExTRI2; PMID 19308250
- CCK (cholecystokinin): ExTRI2 (4 up, 0 down); PMID 19589362, 21805239, 21047684
- SRGN (serglycin): ExTRI2; PMID 36133820
- ABCG2 (ATP binding cassette subfamily G member 2 (JR blood group)): ExTRI2; PMID 36133820
- CSF2 (colony stimulating factor 2): ExTRI2; PMID 33540247
- VEGFD (vascular endothelial growth factor D): ExTRI2; PMID 32388635
- LGMN (legumain): ExTRI2; PMID 21147123
- RAD51 (RAD51 recombinase): ExTRI2; PMID 24153156
- PROM1 (prominin 1): ExTRI2; PMID 26706414
- GSK3B (glycogen synthase kinase 3 beta): ExTRI2; PMID 29331585
- BRCA1 (BRCA1 DNA repair associated): ExTRI2; PMID 24153156
- CSF3 (colony stimulating factor 3): ExTRI2; PMID 21147810
- CUX1 (cut like homeobox 1): ExTRI2 (3 up, 1 down); PMID 30964885, 29246726, 16972798, 15254406, 18829740, 16081423, 18403643
- TGM1 (transglutaminase 1): ExTRI2; PMID 20495178
- MMP2 (matrix metallopeptidase 2): ExTRI2 (3 up, 1 down); PMID 23811845, 21972973
- CASP3 (caspase 3): ExTRI2 (3 up, 1 down); PMID 20881085, 10698261, 12536203
- LGALS1 (galectin 1): ExTRI2 (2 up, 0 down); PMID 31269957

Repressed targets (43):
- ACTN1 (actinin alpha 1): ExTRI2; PMID 7306557
- APP (amyloid beta precursor protein): ExTRI2 (0 up, 2 down); PMID 19064719
- BAX (BCL2 associated X, apoptosis regulator): ExTRI2 (0 up, 2 down); PMID 26095040, 23968587
- BECN1 (beclin 1): ExTRI2; PMID 21700710
- CCND1 (cyclin D1): ExTRI2; PMID 30797017
- CD2AP (CD2 associated protein): ExTRI2; PMID 27575559
- CDH1 (cadherin 1): ExTRI2; PMID 27127880, 27956696
- CDH5 (cadherin 5): ExTRI2; PMID 23229094
- CLDN1 (claudin 1): ExTRI2 (0 up, 2 down); PMID 17622569
- CLDN2 (claudin 2): ExTRI2; PMID 17622569
- CST6 (cystatin E/M): ExTRI2; PMID 23233448
- CSTB (cystatin B): ExTRI2; PMID 23233448
- CTSB (cathepsin B): ExTRI2 (1 up, 1 down); PMID 15367886, 28121218
- CTSD (cathepsin D): ExTRI2 (1 up, 3 down); PMID 20536383, 20495178, 23233448, 15318816
- CXCL8 (C-X-C motif chemokine ligand 8): ExTRI2; PMID 12437119
- ESR1 (estrogen receptor 1): ExTRI2; PMID 30964885
- FN1 (fibronectin 1): ExTRI2 (0 up, 3 down); PMID 17643114
- FOXP3 (forkhead box P3): ExTRI2; PMID 19017942
- HES1 (hes family bHLH transcription factor 1): ExTRI2; PMID 30797017
- HSP90B1 (heat shock protein 90 beta family member 1): ExTRI2; PMID 23608608
- HSPA5 (heat shock protein family A (Hsp70) member 5): ExTRI2; PMID 23608608
- HSPA9 (heat shock protein family A (Hsp70) member 9): ExTRI2; PMID 12887057
- HTT (huntingtin): ExTRI2; PMID 16423528
- IGF1R (insulin like growth factor 1 receptor): ExTRI2; PMID 17643114
- INSR (insulin receptor): ExTRI2 (0 up, 2 down); PMID 17643114
- KLK4 (kallikrein related peptidase 4): ExTRI2; PMID 15576330
- LDHA (lactate dehydrogenase A): ExTRI2 (0 up, 2 down); PMID 31010818
- MAP1LC3A (microtubule associated protein 1 light chain 3 alpha): ExTRI2 (0 up, 2 down); PMID 21700710, 32667742
- MTOR (mechanistic target of rapamycin kinase): ExTRI2; PMID 36206719
- MYH14 (myosin heavy chain 14): ExTRI2; PMID 7306557
- NOTCH1 (notch receptor 1): ExTRI2; PMID 30797017
- NQO1 (NAD(P)H quinone dehydrogenase 1): ExTRI2; PMID 30797017
- NUP62 (nucleoporin 62): ExTRI2 (1 up, 2 down); PMID 30797017, 26797274
- POSTN (periostin): ExTRI2 (2 up, 1 down); PMID 21972973, 23233448
- SHC1 (SHC adaptor protein 1): ExTRI2 (0 up, 3 down); PMID 29041825
- SLC2A4 (solute carrier family 2 member 4): ExTRI2 (0 up, 2 down); PMID 17643114
- SLC31A1 (solute carrier family 31 member 1): ExTRI2; PMID 27143361
- SPP1 (secreted phosphoprotein 1): ExTRI2 (0 up, 2 down); PMID 36206719
- SYNPO (synaptopodin): ExTRI2 (1 up, 3 down); PMID 18724379, 27575559, 35502764, 21911934
- TGFBI (transforming growth factor beta induced): ExTRI2 (0 up, 2 down); PMID 32667742
- TP53 (tumor protein p53): ExTRI2 (0 up, 2 down); PMID 21484410, 23968587
- TP53BP1 (tumor protein p53 binding protein 1): ExTRI2 (0 up, 3 down); PMID 28255090, 27041576, 21750527, 23337117
- WFDC1 (WAP four-disulfide core domain 1): ExTRI2; PMID 28955923

Targets with no sign in the literature, given a positive sign by the database's default rules (22):
- SQSTM1 (sequestosome 1): ExTRI2; PMID 33919392
- CTSS (cathepsin S): ExTRI2; PMID 9461297
- MUC1 (mucin 1, cell surface associated): ExTRI2; PMID 19007994
- KNG1 (kininogen 1): ExTRI2; PMID 7436322, 32761647
- P2RX7 (purinergic receptor P2X 7): ExTRI2; PMID 36202834
- MAG (myelin associated glycoprotein): ExTRI2; PMID 12558973
- NEB (nebulin): ExTRI2; PMID 35206088
- PRL (prolactin): ExTRI2; PMID 11713608
- TTN (titin): ExTRI2; PMID 35206088
- NUCLEOLIN (nucleolin multifunctional protein): ExTRI2; PMID 30380624
- CDKN1A (cyclin dependent kinase inhibitor 1A): ExTRI2; PMID 14996739, 18829740
- EGFR (epidermal growth factor receptor): ExTRI2; PMID 37889671
- XPA (XPA, DNA damage recognition and repair factor): ExTRI2; PMID 34883264
- PENK (proenkephalin): ExTRI2; PMID 29998195
- CASP7 (caspase 7): ExTRI2; PMID 21484410
- LMNB1 (lamin B1): ExTRI2; PMID 34905652
- TLR9 (toll like receptor 9): ExTRI2; PMID 23241879
- IGFBP2 (insulin like growth factor binding protein 2): ExTRI2; PMID 15705658
- CST3 (cystatin C): ExTRI2; PMID 10428479
- ALDH1A2 (aldehyde dehydrogenase 1 family member A2): ExTRI2; PMID 36671735
- ABCA3 (ATP binding cassette subfamily A member 3): ExTRI2; PMID 27031696
- ELN (elastin): ExTRI2; PMID 3490478
